IL12A (interleukin 12A (natural killer cell stimulatory factor 1, cytotoxic lymphocyte maturation factor 1, p35))
Signalling relations curated in SPIKE. Organism: Homo sapiens.

Member of: IL12(A-B) (complex); Class-I helical cytokines (family)
Upstream: REL activates (+) IL12A by transcription regulation [Sanjabi 2005, PMID 16166378]
Interacts with: IL12B (Y2H) [PMID 7527811, 17145710]